Receptor: Il1rl1+Il1rap
Organism: Mus musculus

Ligands in cell-cell communication lists:
Il33 (Interleukin-33): listed by CellChatDB v2; IL1 signalling; secreted signaling; KEGG: mmu04060